free phenylpropanoid acid biosynthesis

Organism: Arabidopsis thaliana
Source: AraCyc PMN 17

Identifier: PWY-2181
Pathway class: Cinnamate Biosynthesis
References: PMID 15725058, 15472080, 14729911

Summary:
Supporting evidence for this pathway in Arabidopsis thaliana col: Enzyme(s) that catalyzes one or more of the key reactions in this pathway were predicted in Arabidopsis thaliana col. Summary from MetaCyc: The pathway depicted here is believed of less significance in planta. The formation of hydroxycinnamic acids, at least ferulic acid and sinapic acid has been demonstrated not to occur via the free phenylpropanoid acids (this pathway) but via the metabolic sequence described in the ferulate amd sinapate biosynthesis (ferulate and sinapate biosynthesis). However, the existence of this pathway cannot entirely ruled out since mutants defective in the key enzyme presumably generating ferulic acid and sinapic acid [PMID 14729911] still possess small amounts of corresponding hydroxycinnamic acid esters. The free phenylpropanoid acid biosynthesis pathway generates simple hydroxycinnamic acids, containing the haracteristic C6C3 phenylpropane skeleton, as found in cinnamic acids (cinnamic acid, caffeic acid, sinapic acid) and their descendants in the lignin biosynthetic route, coumaryl alcohol, coniferyl alcohol, and sinapyl alcohol. Moreover, the phenylpropanoid pathway is the origin of more complex secondary compounds such as flavonoids, isoflavonoids and stilbenes, formed by condensation with phenylpropanoids and malonyl coenzyme A. More compound classes derived from phenylpropanoids include sinapate esters, condendsed tannins, anthocyanins, coumarins, and benzoic acids. Some phenylpropanoids such as lignins, hydroxycinnamic acids and flavonoids are ubiquitous distributed in higher plants whereas other classes, like the isoflavonoids and stilbenes have a more restricted distribution within the plant kingdom. The functions of phenylpropanoid vary as much as their structural composition. Phenylpropanoids serve as pigments, phytoalexins, phytoanticipins, UV protectants and signal molecules between plant and microbes, they can polymerize and fulfill functions of cell wall stability, provide structures for evapotranspiration (lignin) and protect plants against loss of water (cutin, suberin). It has been argued for a long time that the enzymes of the phenylpropanoid pathway are organized in one or more enzyme complexes. Phenylpropanoid metabolism is largly unique to plants, and although quite complex one of the best-studied pathways in plants. There is now evidence for the coordinated expression of genes and enzymes, channeling intermediates into a controlled metabolic flux which triggers the subsequent pathways in a concerted manner [PMID 15725058]. Dixon's group [PMID 15472080] could demonstrate the existence of a multi-enzyme complex for the coordinated action of phenylalanine ammonia lyase (PAL) and cinnamate-4-hydroxylase (C4H) controlling the flux of intermediates in the phenylpropanoid biosynthesis.

Reaction steps:
1. 4-coumarate + a reduced [NADPH-hemoprotein reductase] + dioxygen => trans-caffeate + H2O + an oxidized [NADPH-hemoprotein reductase] (EC 1.14.14.96; RXN-1103)
   enzyme: CYP98A8, encoded by AT1G74540; evidence: PMID 19762055. Note: Metabolite profiles were compared between a T-DNA insertion knock-out line of CYP98A8 and the wild type plants [PMID 19762055]. In the mutant, the production of trihydroxyferuloyl spermidine and dihydroxyferuloylsinapoyl spermidine was replaced by triferuloyl spermidine, which suggested CYP98A8 functions in the hydroxylation of triferuloyl spermidine. Similarly, increased accumulation of tricoumaroyl spermidine was found in the mutant, indicating that CYP98A8 is also involved in the hydroxylation step of tricoumaroyl spermidine.
   enzyme: tricoumaroylspermidine meta-hydroxylase, encoded by CYP98A9 (AT1G74550); evidence: PMID 19779199. Note: CYP98A9 is a member of the cytochrome p450 family of enzymes. Several lines of evidence including analysis of mutant plants with reduced and elevated levels of CYP98A9 and characterization of the recombinant CYP98A9 enzyme suggest that this enzyme catalyzes the meta attachment of hydroxyl residues to any of the phenolic rings of tricoumaroyl spermidine [PMID 19779199]. Interestingly, although the reaction catalyzed by this enzyme is depicted as a single step, there is evidence that CYP98A9 releases a mono- and a di-hydroxylated intermediate that can be subject to methylation [PMID 19779199]. CYP98A9 participates in the formation of N1,N5-di(hydroxyferuloyol)- N10-sinapoylspermidine, an important constituent of pollen. This gene appears to be expressed in young flower buds and inflorescence tips with notably high levels of expression in the tapetum and pollen. It is also expressed in root tips [PMID 19779199].
   enzyme: 5-O-(4-coumaroyl)-D-quinate 3'-monooxygenase, encoded by AT5G09970
   enzyme: coumarate 3-hydroxylase, encoded by REF8 (AT2G40890); located in endoplasmic reticulum; evidence: PMID 11967091, 11967092, 11429408. Note: The enzyme activity towards substrate 4-coumarate is low[PMID 11967091]. However, it very actively converts the shikimate and quinate esters of 4-coumarate[PMID 11429408].
2. S-adenosyl-L-methionine + trans-caffeate => H+ + ferulate + S-adenosyl-L-homocysteine (EC 2.1.1.68; RXN-1104)
   enzyme: trans-caffeate O-methyltransferase, encoded by AT4G26220; evidence: PMID 23416302, 23644174. Note: The CCoAOMT7 (AT4G26220) gene of Arabidopsis thaliana col belongs to a group of Mg2+-dependent low molecular weight (23–27 kDa) methyltransferases with a preference for caffeoyl coenzyme A esters known as CCoAOMTs. The gene was cloned and functionally expressed in Escherichia coli, and the recombinant protein was purified to homogeneity [PMID 23416302]. The purified protein was able to methylate trans-caffeoyl-CoA as expected, but was much more active with luteolin (3-fold) and quercetin (2-fold). The enzyme was also active with the flavanone (2S)-eriodictyol (at half the activity with trans-caffeoyl-CoA). Rather unusally, the enzyme could methylate this substrate at either the 3' or 4' positions,forming homoeriodictyol and (2S)-hesperetin, respectively [PMID 23416302]. The was used as part of an engineered pathway for the production of scopoletin [PMID 23644174]. The recombinant E. coli strain was able to produce 6.6 mg/L scopoletin in 60 h when 1 mM trans-caffeate was fed, indicating that the enzyme is functional in vivo and can utilize the Escherichia coli endogenous S-adenosyl-L-methionine as the methyl donor.
   enzyme: caffeate O-methyltransferase, encoded by AT1G33030, AT1G51990
   enzyme: caffeate O-methyltransferase, encoded by OMT1 (AT5G54160); evidence: PMID 10700397, 12777055. Note: This enzyme has been shown to act as a 3'-O-methyltransferase on a variety of substrates, based both on in vitro assays and mutant phenotypes. The substrates characterized to date are quercetin [PMID 10700397, 12777055], myricetin [PMID 10700397], and caffeic acid, 5-OH-ferulic acid, 5-OH-coniferaldehyde, and 5-OH-coniferyl alcohol [PMID 12777055]. Another papers identifies the enzyme as a flavonol 3'-methyltransferase [PMID 10700397].
   enzyme: caffeate o-methyltransferase, encoded by OMT1 (AT5G54160); evidence: PMID 10700397, 12777055. Note: This enzyme has been shown to act as a 3'-O-methyltransferase on a variety of substrates, based both on in vitro assays and mutant phenotypes. The substrates characterized to date are quercetin [PMID 10700397, 12777055], myricetin [PMID 10700397], and caffeic acid, 5-OH-ferulic acid, 5-OH-coniferaldehyde, and 5-OH-coniferyl alcohol [PMID 12777055]. Another papers identifies the enzyme as a flavonol 3'-methyltransferase [PMID 10700397].
3. ferulate + a reduced [NADPH-hemoprotein reductase] + dioxygen => 5-hydroxyferulate + H2O + an oxidized [NADPH-hemoprotein reductase] (EC 1.14.14; RXN-1121)
   enzyme: ferulate 5-hydroxylase, encoded by FAH1 (AT4G36220); evidence: PMID 10468559. Note: Although ferulate is a substrate of ferulate 5-hydroxylase when the enzyme was assayed in vitro, the Km for ferulate is 1000 times higher than that of coniferaldehyde and coniferalcohol.
4. S-adenosyl-L-methionine + 5-hydroxyferulate => H+ + sinapate + S-adenosyl-L-homocysteine (EC 2.1.1.68; RXN-3422)
   no enzyme is linked to this step in the database

Genes (9): CYP98A8, CYP98A9, CYP78A7, CYP98A3, AT4G26220, AT1G33030, AT1G51990, OMT1, FAH1
